Transcription factor: NR1I2 (nuclear receptor subfamily 1 group I member 2)
Species: Homo sapiens
Database: CollecTRI
Content: signed transcription factor to target gene interactions collected from curated and text-mined resources

Activated targets (33):
- ABCB1 (ATP binding cassette subfamily B member 1): ExTRI, GEREDB, SIGNOR, TRRUST; PMID 11329060, 16013442, 16847427, 17003290, 17011724, 17526937, 18540626, 20041327, 20558333, 20624464, 20719396, 20921307 and 2 more
- ABCC3 (ATP binding cassette subfamily C member 3): GEREDB; PMID 12695338, 16620787, 19593667
- ABCG2 (ATP binding cassette subfamily G member 2 (JR blood group)): GEREDB; PMID 18692485
- BCL2 (BCL2 apoptosis regulator): TRRUST; PMID 16085054
- BCL2L1 (BCL2 like 1): TRRUST; PMID 16085054
- CCND1 (cyclin D1): NTNU curated; PMID 19847806
- CD36 (CD36 molecule (CD36 blood group)): ExTRI, GEREDB, NTNU curated; PMID 16556603, 18072748, 18242221, 19436068
- CORO1C (coronin 1C): TRRUST; PMID 21072196
- CYP24A1 (cytochrome P450 family 24 subfamily A member 1): ExTRI, NTNU curated; PMID 15630458, 17585873, 18981260
- CYP2A6 (cytochrome P450 family 2 subfamily A member 6): ExTRI, GEREDB; PMID 17827782, 19702528
- CYP2C9 (cytochrome P450 family 2 subfamily C member 9): ExTRI, GEREDB, NTNU curated, TRRUST; PMID 14600250, 15919766, 16749864, 18096673, 19702536, 20167002, 20371638, 21292004, 24960263
- CYP3A4 (cytochrome P450 family 3 subfamily A member 4): DoRothEA-A, ExTRI, HTRI, NTNU curated, SIGNOR, TRRUST; PMID 10403778, 10570062, 10611146, 10772626, 10935643, 11114890, 11329060, 11336976, 11581012, 11602521, 11602528, 11991950 and 61 more
- CYP3A5 (cytochrome P450 family 3 subfamily A member 5): ExTRI, NTNU curated; PMID 15252010, 21733184
- CYP3A7 (cytochrome P450 family 3 subfamily A member 7): ExTRI, NTNU curated; PMID 22253426
- FGF19 (fibroblast growth factor 19): ExTRI, GEREDB, TRRUST; PMID 17696253, 21747170
- FOSL1 (FOS like 1, AP-1 transcription factor subunit): TRRUST; PMID 21072196
- HMOX1 (heme oxygenase 1): NTNU curated; PMID 22541814
- IL10 (interleukin 10): TRRUST; PMID 22285937
- KDR (kinase insert domain receptor): NTNU curated; PMID 23155052
- KLF6 (KLF transcription factor 6): TRRUST; PMID 21072196
- MCAM (melanoma cell adhesion molecule): NTNU curated; PMID 19703903
- MSX2 (msh homeobox 2): ExTRI, GEREDB, NTNU curated; PMID 17875939
- NR1I3 (nuclear receptor subfamily 1 group I member 3): ExTRI, GEREDB; PMID 12571232, 14683479, 15726644
- PTAFR (platelet activating factor receptor): TRRUST; PMID 19703903
- RAB3A (RAB3A, member RAS oncogene family): TRRUST; PMID 21072196
- SLC34A2 (solute carrier family 34 member 2): GEREDB; PMID 19898264
- SLCO1B1 (solute carrier organic anion transporter family member 1B1): ExTRI, GEREDB; PMID 11901222, 12490595, 12695338
- SULT2A1 (sulfotransferase family 2A member 1): ExTRI, GEREDB; PMID 14978251, 15541768, 17595319, 17687072
- THBS1 (thrombospondin 1): TRRUST; PMID 21072196
- THRSP (thyroid hormone responsive): ExTRI, TRRUST; PMID 19437491, 20185760
- TNFRSF12A (TNF receptor superfamily member 12A): TRRUST; PMID 21072196
- UGT1A1 (UDP glucuronosyltransferase family 1 member A1): ExTRI, SIGNOR, TRRUST; PMID 15557560, 18172616, 19541828, 22829544
- UGT1A6 (UDP glucuronosyltransferase family 1 member A6): GEREDB; PMID 14586772

Repressed targets (13):
- CCL2 (C-C motif chemokine ligand 2): TRRUST; PMID 22248096
- CYP7A1 (cytochrome P450 family 7 subfamily A member 1): ExTRI, GEREDB, HTRI, NTNU curated; PMID 15322103, 15331348, 15629111
- G6PC1 (glucose-6-phosphatase catalytic subunit 1): ExTRI, GEREDB, NTNU curated; PMID 17635106
- HMGCS2 (3-hydroxy-3-methylglutaryl-CoA synthase 2): ExTRI, GEREDB; PMID 17267396
- IFNG (interferon gamma): GEREDB; PMID 20173028
- IL2RA (interleukin 2 receptor subunit alpha): GEREDB; PMID 20173028
- NFKB1 (nuclear factor kappa B subunit 1): TRRUST; PMID 22248096
- NOD1 (nucleotide binding oligomerization domain containing 1): TRRUST; PMID 14688115
- NOD2 (nucleotide binding oligomerization domain containing 2): TRRUST; PMID 14688115
- NR0B2 (nuclear receptor subfamily 0 group B member 2): ExTRI, GEREDB; PMID 16455805
- PPARGC1A (PPARG coactivator 1 alpha): ExTRI, NTNU curated; PMID 15331348
- RELA (RELA proto-oncogene, NF-kB subunit): TRRUST; PMID 22248096
- SCP2 (sterol carrier protein 2): GEREDB; PMID 19141872

Targets with no sign in the literature, counted as activated by default (185):
- GALNT18 (polypeptide N-acetylgalactosaminyltransferase 18): HTRI; PMID 19129222
- FAM167A: HTRI; PMID 19129222
- SIGMAR1: HTRI; PMID 19129222
- ABCC2: ExTRI; PMID 11706036, 11836020, 21733184, 24498169
- HGF: ExTRI; PMID 20736322
- ZFYVE26: HTRI; PMID 19129222
- SLC38A1: HTRI; PMID 19129222
- ABCA1: GEREDB; PMID 15883047
- SAR1A (secretion associated Ras related GTPase 1A): ExTRI; PMID 11254606
- DBP: HTRI, NTNU curated; PMID 19129222, 9571207
- PATJ (PATJ crumbs cell polarity complex component): HTRI; PMID 19129222
- CYP2C19: ExTRI, GEREDB, HTRI; PMID 12869636, 16936065, 20086032
- CYP4F12: DoRothEA-A, ExTRI, HTRI, NTNU curated, TRRUST; PMID 19129222
- SLC25A42: HTRI; PMID 19129222
- TTC7A: HTRI; PMID 19129222
- PCLAF: HTRI; PMID 19129222
- TPM4: HTRI; PMID 19129222
- VAMP7: HTRI; PMID 19129222
- FOXP1: HTRI; PMID 19129222
- WDR6: HTRI; PMID 19129222
- ATG4C: HTRI; PMID 19129222
- KCNG2: HTRI; PMID 19129222
- NDUFAF3: HTRI; PMID 19129222
- TRIB2: HTRI; PMID 19129222
- ASS1: HTRI; PMID 19129222
- GALT: HTRI; PMID 19129222
- BCL9L: HTRI; PMID 19129222
- CYP2B6 (cytochrome P450 family 2 subfamily B member 6): ExTRI, TRRUST; PMID 11114890, 11502872, 12571232, 14683479, 14709618, 18096673, 19928584, 20624854
- A2ML1: HTRI; PMID 19129222
- PINX1: HTRI; PMID 19129222
- UBE2A: ExTRI; PMID 14981545
- MUS81: HTRI; PMID 19129222
- EFEMP2: HTRI; PMID 19129222
- CPT1A: ExTRI, GEREDB; PMID 17267396
- GORASP1: HTRI; PMID 19129222
- PTPRN2: HTRI; PMID 19129222
- BPHL: HTRI; PMID 19129222
- MYT1L: HTRI; PMID 19129222
- SGPP1: HTRI; PMID 19129222
- IFNB1: ExTRI; PMID 12529558
- PPARG (peroxisome proliferator activated receptor gamma): NTNU curated; PMID 18072748, 18242221
- EEF2KMT: HTRI; PMID 19129222
- KLF2: HTRI; PMID 19129222
- LRR1: HTRI; PMID 19129222
- VENTX: HTRI; PMID 19129222
- HP: TRRUST; PMID 19723538
- MTHFD1L (methylenetetrahydrofolate dehydrogenase (NADP+ dependent) 1 like): HTRI; PMID 19129222
- ALG1: HTRI; PMID 19129222
- FOCAD: HTRI; PMID 19129222
- LMF1 (lipase maturation factor 1): HTRI; PMID 19129222
- SRL: ExTRI; PMID 12496184
- CFL1: HTRI; PMID 19129222
- SPHK2: HTRI; PMID 19129222
- CYP4F22: HTRI; PMID 19129222
- GALNT14: HTRI; PMID 19129222
- CNBD1: HTRI; PMID 19129222
- TMEM50A: HTRI; PMID 19129222
- CYP1A2: ExTRI, GEREDB; PMID 16141365, 18052847, 18989830, 24460184
- GUSB: ExTRI; PMID 7866028
- GRM1: HTRI; PMID 19129222
- ARNT2: HTRI; PMID 19129222
- ARID3C: HTRI; PMID 19129222
- PRXL2A: HTRI; PMID 19129222
- GATAD2A: HTRI; PMID 19129222
- TERT: ExTRI; PMID 19651630
- UBE2B: ExTRI; PMID 14981545
- DNAJC7: ExTRI; PMID 15347657
- B4GALT1: HTRI; PMID 19129222
- PLEK2: HTRI; PMID 19129222
- CRCP: HTRI; PMID 19129222
- KCNK5: HTRI; PMID 19129222
- CCM2L: HTRI; PMID 19129222
- HIVEP3: HTRI; PMID 19129222
- MGAT2: HTRI; PMID 19129222
- SHANK1 (SH3 and multiple ankyrin repeat domains 1): HTRI; PMID 19129222
- TNRC6A (trinucleotide repeat containing adaptor 6A): HTRI; PMID 19129222
- BPIFA4P: ExTRI; PMID 11455014
- AKR1B15: ExTRI; PMID 19542321
- EIF2S1: HTRI; PMID 19129222
- PLEKHA2: HTRI; PMID 19129222
- TUBB: HTRI; PMID 19129222
- DDX60L: HTRI; PMID 19129222
- SCNN1A: HTRI; PMID 19129222
- DPY19L1: HTRI; PMID 19129222
- RASSF3: HTRI; PMID 19129222
- SLC6A3: HTRI; PMID 19129222
- TTPA: HTRI; PMID 19129222
- CA11: HTRI; PMID 19129222
- APP: ExTRI; PMID 16219912
- GLDC (glycine decarboxylase): HTRI; PMID 19129222
- ADAMTSL4: HTRI; PMID 19129222
- DNAAF4 (dynein axonemal assembly factor 4): HTRI; PMID 19129222
- NAT1 (N-acetyltransferase 1): ExTRI; PMID 22644701
- NFIC (nuclear factor I C): HTRI; PMID 19129222
- MAP2K1: HTRI; PMID 19129222
- RPS13: HTRI; PMID 19129222
- ZNF281: HTRI; PMID 19129222
- UBC: ExTRI; PMID 14981545
- RAET1G: HTRI; PMID 19129222
- MTSS1: HTRI; PMID 19129222
- PRICKLE3: HTRI; PMID 19129222
- MUC6: HTRI; PMID 19129222
- SNX32: HTRI; PMID 19129222
- NCOA6: ExTRI; PMID 21292004
- HLA-DRB1: ExTRI; PMID 11297522, 20371638
- DNAAF2: HTRI; PMID 19129222
- SLC17A9: HTRI; PMID 19129222
- DALRD3: HTRI; PMID 19129222
- UGT2B7: ExTRI; PMID 19541828
- PRKCZ: HTRI; PMID 19129222
- GH1: HTRI; PMID 19129222
- RXRA: TRRUST; PMID 21295138
- PLEKHG2: HTRI; PMID 19129222
- WSCD2: HTRI; PMID 19129222
- KDM8: HTRI; PMID 19129222
- CEP112: HTRI; PMID 19129222
- CLMP: HTRI; PMID 19129222
- TTC21A: HTRI; PMID 19129222
- LMAN2L: HTRI; PMID 19129222
- CYP2C18: GEREDB; PMID 20371638
- TNFRSF25: ExTRI, NTNU curated; PMID 12504080
- RPL36AL: HTRI; PMID 19129222
- HNF4A: ExTRI; PMID 15322103, 21292004
- ZFP36 (ZFP36 zinc finger CCCH-type): HTRI; PMID 19129222
- CES1: HTRI; PMID 19129222
- MYOCD: ExTRI; PMID 24060351
- KLHL29: HTRI; PMID 19129222
- BBC3: HTRI; PMID 19129222
- ATXN2: HTRI; PMID 19129222
- SYP: HTRI; PMID 19129222
- MICAL3 (microtubule associated monooxygenase, calponin and LIM domain containing 3): HTRI; PMID 19129222
- SCARB1: GEREDB; PMID 15883047
- PRLR: HTRI; PMID 19129222
- DPF3: HTRI; PMID 19129222
- ITPRIP: HTRI; PMID 19129222
- ARAP3: HTRI; PMID 19129222
- CYP2C8: ExTRI, TRRUST; PMID 15933212, 18096673
- PRMT1: ExTRI; PMID 19144646
- TSSK6: HTRI; PMID 19129222
- NPAS3 (neuronal PAS domain protein 3): HTRI; PMID 19129222
- SCD (stearoyl-CoA desaturase): ExTRI; PMID 23874477
- ZBTB20: HTRI; PMID 19129222
- CDH23: HTRI; PMID 19129222
- SMC5: HTRI; PMID 19129222
- RGS6: HTRI; PMID 19129222
- WDR48: HTRI; PMID 19129222
- IMPDH2: HTRI; PMID 19129222
- MED29: HTRI; PMID 19129222
- SMS: HTRI; PMID 19129222
- TBC1D14: HTRI; PMID 19129222
- TNIP2: HTRI; PMID 19129222
- GOLGA1: HTRI; PMID 19129222
- HBB: ExTRI; PMID 12529558
- SLC25A1: ExTRI; PMID 17267396
- PIAS3: ExTRI; PMID 21532337
- UBIAD1: ExTRI; PMID 23919967
- TAF2 (TATA-box binding protein associated factor 2): HTRI; PMID 19129222
- SLCO1A2: ExTRI; PMID 19010908
- PHLPP2: HTRI; PMID 19129222
- AURKB: HTRI; PMID 19129222
- LCT: ExTRI; PMID 12851153
- ARAP1: HTRI; PMID 19129222
- SULT1E1: ExTRI; PMID 21764778
- NBPF15: HTRI; PMID 19129222
- NSMCE1: HTRI; PMID 19129222
- SLC40A1: HTRI; PMID 19129222
- SORBS2 (sorbin and SH3 domain containing 2): HTRI; PMID 19129222
- CSHL1: HTRI; PMID 19129222
- VAMP4: HTRI; PMID 19129222
- GADD45B (growth arrest and DNA damage inducible beta): ExTRI, HTRI; PMID 19129222, 21127053
- PDP1: ExTRI; PMID 20348229
- COPS3: HTRI; PMID 19129222
- NCOR2: ExTRI; PMID 16219912
- RBL2: ExTRI; PMID 11112453
- AP1G1: HTRI; PMID 19129222
- TNFRSF1A: HTRI; PMID 19129222
- KCNV2: HTRI; PMID 19129222
- NR1I2: ExTRI; PMID 10924340, 10935643, 12496184, 15557560, 16243957, 16328955, 16684647, 18305375, 18784074
- SLC43A1 (solute carrier family 43 member 1): HTRI; PMID 19129222
- PSAP: HTRI; PMID 19129222
- CYP8B1: ExTRI; PMID 15322103
- TNF: ExTRI; PMID 20416375
- QRICH1 (glutamine rich 1): HTRI; PMID 19129222
- MC2R: HTRI; PMID 19129222
- ARFGEF2: HTRI; PMID 19129222
